Regulon: GadW regulon
Organism: Escherichia coli K-12 MG1655
Source: RegulonDB 14.5
Regulator type: transcription factor
Targets: 15 genes (4 activated, 4 repressed, 7 both)
Site symmetry: asymmetric
Sequences: binding site in capitals, flanks in lower case
The transcription factor GadW, for "Glutamic acid decarboxylase," is negatively autoregulated and controls the transcription of the genes involved in the principal acid resistance system, is glutamate dependent (GAD), and is also referred to as the GAD system. In addition, GadW also activates the transcription of the central activator involved in the acid response. The physiological inducer is unknown. Richard et al. proposed that GadW can sense intracellular Na+ concentrations, but the mechanism is not known GadW is one of the regulators in the acid resistance system and is encoded by the unusual gadXW operon, which is located in the region called the acid fitness island. This operon encodes two transcriptional regulators, GadX and GadW, both of which are members of the AraC/XylS family of transcriptional regulators. The activities of GadW and GadX are indispensable upon entry into the stationary phase in response to acid pH. In addition, Tramonti et al.
Encoded by: gadW
Also called: YhiW; GadW
Active forms: GadW

Regulated transcription units and genes:
- slp-dctR (promoter slpp, sigma70): slp, starvation lipoprotein; dctR, putative DNA-binding transcriptional regulator DctR
    repressor, site atcagacaggTTTACGTTACTATCAGGCATatcacctcag at -60.5 from the transcription start; weak evidence (automated inference based on similarity to consensus sequences; gene expression analysis). PMID 12730179, 18808381
    repressor, site ctaaacagaaAGGATATAAACATCAGACAGgtttacgtta at -81.5 from the transcription start; weak evidence (a person inferred or reviewed a computer inference of sequence function based on similarity to a consensus sequence.; gene expression analysis). PMID 12730179, 18808381
- hdeAB-yhiD (promoter hdeAp, sigma70): hdeA, periplasmic acid stress chaperone HdeA; hdeB, periplasmic acid stress chaperone HdeB; yhiD, inner membrane protein YhiD
    activator, site tgaaataaaaATATCTGATTTTGATATTTTccatcaacat at -53.5 from the transcription start; strong evidence (a person inferred or reviewed a computer inference of sequence function based on similarity to a consensus sequence.; automated inference based on similarity to consensus sequences; binding of purified proteins; gene expression analysis). PMID 12730179, 18083817, 18808381
    repressor, site gcgtctaagaATGCAGTCGATTTAATAAAAatttcctaat at -126.5 from the transcription start; weak evidence (automated inference based on similarity to consensus sequences; gene expression analysis). PMID 12730179, 18083817
    repressor, site tgaaataaaaATATCTGATTTTGATATTTTccatcaacat at -53.5 from the transcription start; strong evidence (a person inferred or reviewed a computer inference of sequence function based on similarity to a consensus sequence.; automated inference based on similarity to consensus sequences; binding of purified proteins; gene expression analysis). PMID 12730179, 18083817, 18808381
    activator, site tgcatctgtaACTCATTGTATTGAAATAAAaatatctgat at -74.5 from the transcription start; strong evidence (a person inferred or reviewed a computer inference of sequence function based on similarity to a consensus sequence.; binding of purified proteins; gene expression analysis). PMID 12730179, 18083817, 18808381
    repressor, site tgcatctgtaACTCATTGTATTGAAATAAAaatatctgat at -74.5 from the transcription start; strong evidence (a person inferred or reviewed a computer inference of sequence function based on similarity to a consensus sequence.; binding of purified proteins; gene expression analysis). PMID 12730179, 18083817, 18808381
    activator, site gcgtctaagaATGCAGTCGATTTAATAAAAatttcctaat at -126.5 from the transcription start; weak evidence (automated inference based on similarity to consensus sequences; gene expression analysis). PMID 12730179, 18083817
- gadAX (promoter gadAp, sigma70): gadA, glutamate decarboxylase A; gadX, DNA-binding transcriptional dual regulator GadX
    activator, site tacgataataAAGTCTGTTTTTAATATTATcatgttaaat at -121.5 from the transcription start; strong evidence (binding of purified proteins; a person inferred or reviewed a computer inference of sequence function based on similarity to a consensus sequence.; gene expression analysis). PMID 12446650, 12730179, 16980449, 18808381
    activator, site taatattatcATGTTAAATGTTTATATTATaaaaagtcgt at -100.5 from the transcription start; strong evidence (binding of purified proteins; a person inferred or reviewed a computer inference of sequence function based on similarity to a consensus sequence.; gene expression analysis). PMID 12446650, 12730179, 16980449, 18808381
    repressor, site taatattatcATGTTAAATGTTTATATTATaaaaagtcgt at -100.5 from the transcription start; strong evidence (binding of purified proteins; a person inferred or reviewed a computer inference of sequence function based on similarity to a consensus sequence.; gene expression analysis). PMID 12446650, 12730179, 16980449, 18808381
    activator, site atattataaaAAGTCGTTTTTCTGCTTAGgattttgtta at -78.0 from the transcription start; strong evidence (binding of purified proteins; gene expression analysis). PMID 12446650, 12730179
    repressor, site atattataaaAAGTCGTTTTTCTGCTTAGgattttgtta at -78.0 from the transcription start; strong evidence (binding of purified proteins; gene expression analysis). PMID 12446650, 12730179
    activator, site tctgcttaggATTTTGTTATTTAAATTAAGcctgtaatgc at -57.5 from the transcription start; strong evidence (binding of purified proteins; gene expression analysis). PMID 12446650, 12730179
    repressor, site tctgcttaggATTTTGTTATTTAAATTAAGcctgtaatgc at -57.5 from the transcription start; strong evidence (binding of purified proteins; gene expression analysis). PMID 12446650, 12730179
    repressor, site tacgataataAAGTCTGTTTTTAATATTATcatgttaaat at -121.5 from the transcription start; strong evidence (binding of purified proteins; a person inferred or reviewed a computer inference of sequence function based on similarity to a consensus sequence.; gene expression analysis). PMID 12446650, 12730179, 16980449, 18808381
- gadBC (promoter gadBp, sigma70): gadB, glutamate decarboxylase B; gadC, L-glutamate:4-aminobutyrate antiporter
    activator, site ataataatcaAGTACTAATAGTGATATTTTaaggtctgat at -231.5 from the transcription start; strong evidence (binding of purified proteins; a person inferred or reviewed a computer inference of sequence function based on similarity to a consensus sequence.; gene expression analysis). PMID 12446650, 12730179, 16980449, 18808381
    repressor, site ataataatcaAGTACTAATAGTGATATTTTaaggtctgat at -231.5 from the transcription start; strong evidence (binding of purified proteins; a person inferred or reviewed a computer inference of sequence function based on similarity to a consensus sequence.; gene expression analysis). PMID 12446650, 12730179, 16980449, 18808381
    activator, site tgatattttaAGGTCTGATTTTTACGTGATaattcaggag at -210.5 from the transcription start; strong evidence (binding of purified proteins; a person inferred or reviewed a computer inference of sequence function based on similarity to a consensus sequence.; gene expression analysis). PMID 12446650, 12730179, 16980449, 18808381
    repressor, site tgatattttaAGGTCTGATTTTTACGTGATaattcaggag at -210.5 from the transcription start; strong evidence (binding of purified proteins; a person inferred or reviewed a computer inference of sequence function based on similarity to a consensus sequence.; gene expression analysis). PMID 12446650, 12730179, 16980449, 18808381
    activator, site gaatttcataTTGTATTGTTTTTCAATGAAaaaatattat at -119.5 from the transcription start; strong evidence (binding of purified proteins; gene expression analysis). PMID 12446650, 12730179, 16980449
    repressor, site gaatttcataTTGTATTGTTTTTCAATGAAaaaatattat at -119.5 from the transcription start; strong evidence (binding of purified proteins; gene expression analysis). PMID 12446650, 12730179, 16980449
    activator, site ttcaatgaaaAAATATTATTCGCGTAATATctcacgataa at -98.5 from the transcription start; strong evidence (binding of purified proteins; gene expression analysis). PMID 12446650, 12730179, 16980449
    repressor, site ttcaatgaaaAAATATTATTCGCGTAATATctcacgataa at -98.5 from the transcription start; strong evidence (binding of purified proteins; gene expression analysis). PMID 12446650, 12730179, 16980449
- gadY (promoter gadYp, sigma38): gadY, small regulatory RNA GadY
    repressor, site cgcacagcgtATAGCTTATGTTTATAAAAAaatggctgat at -50.5 from the transcription start; weak evidence (gene expression analysis). PMID 18808381
    repressor, site ttataaaaaaATGGCTGATCTTATTTCCAGtaaaagttat at -29.5 from the transcription start; weak evidence (gene expression analysis). PMID 18808381
- gadW (promoter gadWp2): gadW, DNA-binding transcriptional dual regulator GadW
    repressor, site atcagccattTTTTTATAAACATAAGCTATacgctgtgcg at -32.5 from the transcription start; weak evidence (gene expression analysis). PMID 18808381
    repressor, site ataacttttaCTGGAAATAAGATCAGCCATttttttataa at -53.5 from the transcription start; weak evidence (gene expression analysis). PMID 18808381
- gadEF-mdtEF (promoter gadEp2, sigma38): gadE, DNA-binding transcriptional activator GadE; gadF, small regulatory RNA GadF; mdtE, multidrug efflux pump membrane fusion protein MdtE; mdtF, multidrug efflux pump RND permease MdtF
    activator, site aaacattatcATGGCTGATATTTTCCGTAGtcaggtttaa at -574.5 from the transcription start; weak evidence (a person inferred or reviewed a computer inference of sequence function based on similarity to a consensus sequence.; gene expression analysis). PMID 17660422, 18808381
    activator, site ctatggcaaaTTAGCCATTTCAAACATTATcatggctgat at -595.5 from the transcription start; weak evidence (automated inference based on similarity to consensus sequences; gene expression analysis). PMID 17660422, 18808381
- gadBC (promoter gadBp2, sigma38): gadB, glutamate decarboxylase B; gadC, L-glutamate:4-aminobutyrate antiporter
    repressor, site ttcaatgaaaAAATATTATTCGCGTAATATctcacgataa at -98.5 from the transcription start; strong evidence (binding of purified proteins; gene expression analysis). PMID 12446650, 12730179, 16980449
    activator, site ttcaatgaaaAAATATTATTCGCGTAATATctcacgataa at -98.5 from the transcription start; strong evidence (binding of purified proteins; gene expression analysis). PMID 12446650, 12730179, 16980449
    repressor, site gaatttcataTTGTATTGTTTTTCAATGAAaaaatattat at -119.5 from the transcription start; strong evidence (binding of purified proteins; gene expression analysis). PMID 12446650, 12730179, 16980449
    activator, site gaatttcataTTGTATTGTTTTTCAATGAAaaaatattat at -119.5 from the transcription start; strong evidence (binding of purified proteins; gene expression analysis). PMID 12446650, 12730179, 16980449
    repressor, site tgatattttaAGGTCTGATTTTTACGTGATaattcaggag at -210.5 from the transcription start; strong evidence (binding of purified proteins; a person inferred or reviewed a computer inference of sequence function based on similarity to a consensus sequence.; gene expression analysis). PMID 12446650, 12730179, 16980449, 18808381
    activator, site tgatattttaAGGTCTGATTTTTACGTGATaattcaggag at -210.5 from the transcription start; strong evidence (binding of purified proteins; a person inferred or reviewed a computer inference of sequence function based on similarity to a consensus sequence.; gene expression analysis). PMID 12446650, 12730179, 16980449, 18808381
    repressor, site ataataatcaAGTACTAATAGTGATATTTTaaggtctgat at -231.5 from the transcription start; strong evidence (binding of purified proteins; a person inferred or reviewed a computer inference of sequence function based on similarity to a consensus sequence.; gene expression analysis). PMID 12446650, 12730179, 16980449, 18808381
    activator, site ataataatcaAGTACTAATAGTGATATTTTaaggtctgat at -231.5 from the transcription start; strong evidence (binding of purified proteins; a person inferred or reviewed a computer inference of sequence function based on similarity to a consensus sequence.; gene expression analysis). PMID 12446650, 12730179, 16980449, 18808381
- hdeAB-yhiD (promoter hdeAp2, sigma38): hdeA, periplasmic acid stress chaperone HdeA; hdeB, periplasmic acid stress chaperone HdeB; yhiD, inner membrane protein YhiD
    activator, site gcgtctaagaATGCAGTCGATTTAATAAAAatttcctaat at -126.5 from the transcription start; weak evidence (automated inference based on similarity to consensus sequences; gene expression analysis). PMID 12730179, 18083817
    repressor, site tgcatctgtaACTCATTGTATTGAAATAAAaatatctgat at -74.5 from the transcription start; strong evidence (a person inferred or reviewed a computer inference of sequence function based on similarity to a consensus sequence.; binding of purified proteins; gene expression analysis). PMID 12730179, 18083817, 18808381
    activator, site tgcatctgtaACTCATTGTATTGAAATAAAaatatctgat at -74.5 from the transcription start; strong evidence (a person inferred or reviewed a computer inference of sequence function based on similarity to a consensus sequence.; binding of purified proteins; gene expression analysis). PMID 12730179, 18083817, 18808381
    repressor, site tgaaataaaaATATCTGATTTTGATATTTTccatcaacat at -53.5 from the transcription start; strong evidence (a person inferred or reviewed a computer inference of sequence function based on similarity to a consensus sequence.; automated inference based on similarity to consensus sequences; binding of purified proteins; gene expression analysis). PMID 12730179, 18083817, 18808381
    repressor, site gcgtctaagaATGCAGTCGATTTAATAAAAatttcctaat at -126.5 from the transcription start; weak evidence (automated inference based on similarity to consensus sequences; gene expression analysis). PMID 12730179, 18083817
    activator, site tgaaataaaaATATCTGATTTTGATATTTTccatcaacat at -53.5 from the transcription start; strong evidence (a person inferred or reviewed a computer inference of sequence function based on similarity to a consensus sequence.; automated inference based on similarity to consensus sequences; binding of purified proteins; gene expression analysis). PMID 12730179, 18083817, 18808381
- gadAX (promoter gadAp2, sigma38): gadA, glutamate decarboxylase A; gadX, DNA-binding transcriptional dual regulator GadX
    repressor, site tctgcttaggATTTTGTTATTTAAATTAAGcctgtaatgc at -57.5 from the transcription start; strong evidence (binding of purified proteins; gene expression analysis). PMID 12446650, 12730179
    activator, site tctgcttaggATTTTGTTATTTAAATTAAGcctgtaatgc at -57.5 from the transcription start; strong evidence (binding of purified proteins; gene expression analysis). PMID 12446650, 12730179
    repressor, site atattataaaAAGTCGTTTTTCTGCTTAGgattttgtta at -78.0 from the transcription start; strong evidence (binding of purified proteins; gene expression analysis). PMID 12446650, 12730179
    activator, site atattataaaAAGTCGTTTTTCTGCTTAGgattttgtta at -78.0 from the transcription start; strong evidence (binding of purified proteins; gene expression analysis). PMID 12446650, 12730179
    repressor, site taatattatcATGTTAAATGTTTATATTATaaaaagtcgt at -100.5 from the transcription start; strong evidence (binding of purified proteins; a person inferred or reviewed a computer inference of sequence function based on similarity to a consensus sequence.; gene expression analysis). PMID 12446650, 12730179, 16980449, 18808381
    activator, site taatattatcATGTTAAATGTTTATATTATaaaaagtcgt at -100.5 from the transcription start; strong evidence (binding of purified proteins; a person inferred or reviewed a computer inference of sequence function based on similarity to a consensus sequence.; gene expression analysis). PMID 12446650, 12730179, 16980449, 18808381
    activator, site tacgataataAAGTCTGTTTTTAATATTATcatgttaaat at -121.5 from the transcription start; strong evidence (binding of purified proteins; a person inferred or reviewed a computer inference of sequence function based on similarity to a consensus sequence.; gene expression analysis). PMID 12446650, 12730179, 16980449, 18808381
    repressor, site tacgataataAAGTCTGTTTTTAATATTATcatgttaaat at -121.5 from the transcription start; strong evidence (binding of purified proteins; a person inferred or reviewed a computer inference of sequence function based on similarity to a consensus sequence.; gene expression analysis). PMID 12446650, 12730179, 16980449, 18808381
- gadXW (promoter gadXp, sigma38): gadX, DNA-binding transcriptional dual regulator GadX; gadW, DNA-binding transcriptional dual regulator GadW
    repressor; weak evidence (gene expression analysis). PMID 12446650
